MNXR183720: cis,cis-delta15,33-3-oxo-C52:2-[acyl-carrier protein] synthase

Reaction: a cis,cis-delta13,31-C50:2-[acp] + Malonyl-acyl-carrierprotein- = a cis,cis-delta15,33-3-oxo-C52:2-[acp] + CO2 + ACP
Not balanced or not checked.
Compounds:
- a cis,cis-delta13,31-C50:2-[acp] (MNXM11023; metacycM:cis-cis-D13-31-C50-2-ACPs), C64H119N3O9PS*2, charge -1, SMILES [*]N[C@@H](COP(=O)([O-])OCC(C)(C)[C@@H](O)C(=O)NCCC(=O)NCCSC(=O)CCCCCCCCCCC/C=C\CCCCCCCCCCCCCCCC/C=C\CCCCCCCCCCCCCCCCCC)C([*])=O
- Malonyl-acyl-carrierprotein- (MNXM731940; seedM:cpd11492)
- a cis,cis-delta15,33-3-oxo-C52:2-[acp] (MNXM11028; metacycM:cis-cis-D15-33-3-oxo-C52-2-ACPs), C66H121N3O10PS*2, charge -1, SMILES [*]N[C@@H](COP(=O)([O-])OCC(C)(C)[C@@H](O)C(=O)NCCC(=O)NCCSC(=O)CC(=O)CCCCCCCCCCC/C=C\CCCCCCCCCCCCCCCC/C=C\CCCCCCCCCCCCCCCCCC)C([*])=O
- CO2 (MNXM13; chebi:16526), CO2, charge 0, SMILES O=C=O
- ACP (MNXM740696; seedM:cpd11493)

The same reaction in each source database:
- ModelSEED rxn40874 (cis,cis-delta15,33-3-oxo-C52:2-[acyl-carrier protein] synthase): Malonyl-acyl-carrierprotein- + a cis,cis-delta13,31-C50:2-[acp] = CO2 + ACP + a cis,cis-delta15,33-3-oxo-C52:2-[acp]
